dTDP-L-dihydrostreptose (cpd02177) in ModelSEED biochemistry

formula C16H24N2O15P2, charge -2, mass 546.0; SMILES Cc1cn([C@H]2C[C@H](O)[C@@H](COP(=O)([O-])OP(=O)([O-])O[C@H]3O[C@@H](C)[C@](O)(CO)[C@H]3O)O2)c(=O)[nH]c1=O; InChIKey LOULRGSWJAXPFN-JHJMUWKLSA-L

Synonyms: 1-[2-[[[[3,4-dihydroxy-3-(hydroxymethyl)-2-methyl- tetrahydrofuran-5-yl]oxy-hydroxy-phosphinoyl]oxy-hydroxy- phosphinoyl]oxymethyl]-3-hydroxy-tetrahydrofuran-5-yl]-5-methyl- 1H-pyrimidine-2,4-dione

KEGG C03442; MetaCyc DTDP-L-DIHYDROSTREPTOSE

Formed in:
- dTDP-rhamnose <=> dTDP-L-dihydrostreptose (rxn03805)
Consumed in:
- Streptidine 6-phosphate + dTDP-L-dihydrostreptose <=> H+ + dTDP + O-1,4-alpha-L-Dihydrostreptosyl-streptidine 6-phosphate (rxn02947, EC 2.4.2.27)